Organism: Aspergillus steynii CBS 112.812
Core enzymes: HR-PKS, NRPS

Genes, in cluster order
- otaD (AUS29501.1; 492 aa, -): FAD-dependent halogenase OtaD
- otaR1 (238 aa, -): transcription factor OtaR1
- otaC (513 aa, +): cytochrome P450 monooxygenase OtaC
- otaB (1879 aa, +): nonribosomal peptide synthetase OtaB
- otaY (128 aa, -): probable cyclase OtaY
- otaY (2552 aa, +): polyketide synthase OtaA

References: PMID 29324288, doi:10.1016/j.ijfoodmicro.2017.12.028

The cluster makes ochratoxin A (FunBGCs FBGC00129).